Pathway figure: Key steps in the bacterial folate pathway
Paper: Validation of Molecular Docking Programs for Virtual Screening against Dihydropteroate Synthase. Kirk E. Hevener, et al. J Chem Inf Model. ;49(2):444-460. PMC2788795, F1

Caption: Key steps in the bacterial folate pathway. Enzyme targets of the sulfonamide drug class and trimethoprim are indicated.
